USP43 (ubiquitin specific peptidase 43)
Signalling relations curated in SPIKE. Organism: Homo sapiens.

Interacts with: SFN [PMID 15778465]